TMEM212-IT1 (Homo sapiens): relations recorded in Comparative Toxicogenomics Database

TMEM212-IT1 is affected by sodium arsenite [PMID 25879800].